A drug

## Properties
* Formula: C22H28N6O3S
* Exact mass: 456.1944
* Mol weight: 456.56

## Efficacy
* Antiviral, Reverse transcriptase inhibitor

## Targets
* HIV-1 reverse transcriptase

## Pathways of the targets
* Viral genome structure (ko03230)
* Viral replication (ko03240)
* Viral life cycle - HIV-1 (ko03250)

## Metabolism
* Enzyme: CYP3A

## Interactions
* CYP inhibition: CYP3A

## Class
* Antiviral
* DG01889  Non-nucleoside reverse transcriptase inhibitor (NNRTI)
* DG03107  Anti-HIV agent
* DG01656  HIV reverse transcriptase inhibitor
* Metabolizing enzyme substrate
* DG01633  CYP3A/CYP3A4 substrate
* Metabolizing enzyme inhibitor
* DG02852  CYP3A/CYP3A4 inhibitor

Name of this drug: Delavirdine (INN)
KEGG drug D07782

## Classification
* Anatomical Therapeutic Chemical (ATC) classification > J ANTIINFECTIVES FOR SYSTEMIC USE > J05 ANTIVIRALS FOR SYSTEMIC USE > J05A DIRECT ACTING ANTIVIRALS > J05AG Non-nucleoside reverse transcriptase inhibitors > J05AG02 Delavirdine
* Drug groups > Antiviral > DG01889  Non-nucleoside reverse transcriptase inhibitor (NNRTI) > DG00662  Delavirdine
* Drug groups > Antiviral > DG03107  Anti-HIV agent > DG01656  HIV reverse transcriptase inhibitor > DG00662  Delavirdine
* Drug groups > Metabolizing enzyme substrate > DG01633  CYP3A/CYP3A4 substrate > DG00662  Delavirdine
* Drug groups > Metabolizing enzyme inhibitor > DG02852  CYP3A/CYP3A4 inhibitor > DG00662  Delavirdine
* Antimicrobials > Antivirals > Genome replication inhibitor > HIV reverse transcriptase inhibitor
* Drug metabolizing enzymes and transporters [br08309.html] > Drug metabolizing enzymes

## Comment
* Same as: C06941
* ATC code: J05AG02
* Chemical structure group: DG00662

## Cross-references
* CAS: 136817-59-9
* PubChem: 96024480
* ChEBI: 119573
* PDB-CCD: SPP[PDBj]
* LigandBox: D07782
* J-GLOBAL: J571.558J
